Renin_angiotensin_stable (SBML model, repository COVID-19-Causal-Reasoning/CovidPathways)


Species
- ACE2:AGTR1_complex: symbol csa4; levels 0-1; hgnc HGNC:13557
- ACE2-Spike complex_complex: symbol csa5; levels 0-1
- MAS1:AGTR1_complex: symbol csa9; levels 0-1; hgnc HGNC:6899
- angiotensin I_simple_molecule: symbol sa21; levels 0-1; CHEBI:2718
- angiotensin 1-9_simple_molecule: symbol sa22; levels 0-1; CHEBI:80128
- angiotensin II_simple_molecule: symbol sa23; levels 0-1; CHEBI:2718
- angiotensin 1-7_simple_molecule: symbol sa24; levels 0-1; CHEBI:55438
- AGTR2_cytoplasm: symbol sa25; levels 0-1; hgnc HGNC:338
- AGTR1_cytoplasm: symbol sa26; levels 0-1; fixed; hgnc HGNC:336
- MAS1_cytoplasm: symbol sa27; levels 0-1; hgnc HGNC:6899
- ACE_cytoplasm: symbol sa28; levels 0-1; fixed; hgnc HGNC:2707
- ACE_cytoplasm: symbol sa29; levels 0-1; fixed; hgnc HGNC:2707
- ACE2_cytoplasm: symbol sa30; levels 0-1; hgnc HGNC:13557
- angiotensin 1-5_simple_molecule: symbol sa32; levels 0-1; CHEBI:80129
- REN: symbol sa35; levels 0-1; hgnc HGNC:9958
- Calcitriol_simple_molecule: symbol sa37; levels 0-1; fixed; CHEBI:17823
- MME: symbol sa39; levels 0-1; fixed; hgnc HGNC:7154
- TMPRSS2: symbol sa40; levels 0-1; hgnc HGNC:11876
- ADAM17: symbol sa43; levels 0-1; fixed; hgnc HGNC:195
- PRCP: symbol sa47; levels 0-1; fixed; hgnc HGNC:9344
- THOP1: symbol sa48; levels 0-1; fixed; hgnc HGNC:11793
- alamandine_simple_molecule: symbol sa49; levels 0-1; PubChem 44192273
- MRGPRD_cytoplasm: symbol sa50; levels 0-1; hgnc HGNC:29626
- angiotensin A_simple_molecule: symbol sa51; levels 0-1; KEGG C20970; PubChem 91691124
- angiotensin III_simple_molecule: symbol sa62; levels 0-1; CHEBI:89666
- angiotensin IV_simple_molecule: symbol sa63; levels 0-1; CHEBI:80127
- ENPEP: symbol sa64; levels 0-1; fixed; hgnc HGNC:3355
- ANPEP : symbol sa65; levels 0-1; fixed; hgnc HGNC:500
- MAS1_cytoplasm: symbol sa77; levels 0-1; fixed; hgnc HGNC:6899
- AGTR2_cytoplasm: symbol sa79; levels 0-1; fixed; hgnc HGNC:338
- MRGPRD_cytoplasm: symbol sa94; levels 0-1; fixed; hgnc HGNC:29626
- ACE2_cytoplasm: symbol sa98; levels 0-1; hgnc HGNC:13557
- ACE_cytoplasm: symbol sa100; levels 0-1; hgnc HGNC:2707
- AGTR1_cytoplasm: symbol sa102; levels 0-1; hgnc HGNC:336
- PREP: symbol sa120; levels 0-1; fixed; hgnc HGNC:9358
- angiotensin 1-12_simple_molecule: symbol sa121; levels 0-1; fixed
- CMA1: symbol sa122; levels 0-1; fixed; hgnc HGNC:2097
- androgen_simple_molecule: symbol sa132; levels 0-1; fixed; CHEBI:50113
- CTSD: symbol sa136; levels 0-1; fixed; hgnc HGNC:2529
- CTSG: symbol sa137; levels 0-1; fixed; hgnc HGNC:2532
- angiotensin 1-4_simple_molecule: symbol sa138; levels 0-1
- AGTR1_cytoplasm: symbol sa140; levels 0-1; hgnc HGNC:336
- KLK1: symbol sa144; levels 0-1; fixed; hgnc HGNC:6357
- ACE_cytoplasm: symbol sa146; levels 0-1; hgnc HGNC:2707
- LNPEP_cytoplasm: symbol sa152; levels 0-1; fixed; hgnc HGNC:6656
- LNPEP_cytoplasm: symbol sa156; levels 0-1; hgnc HGNC:6656
- angiotensin 3-7_simple_molecule: symbol sa160; levels 0-1
- viral replication cycle_phenotype: symbol sa166; levels 0-1
- AGTR1_cytoplasm: symbol sa167; levels 0-1; fixed; hgnc HGNC:336
- estradiol_simple_molecule: symbol sa169; levels 0-1; fixed; CHEBI:16469
- AGT_gene: symbol sa174; levels 0-1; fixed; hgnc HGNC:333

Logical rules
- ACE2:AGTR1_complex: level 1 if sa26 = 1 and sa23 = 0; otherwise 0
   inputs: AGTR1_cytoplasm (sa26) (activates), angiotensin II_simple_molecule (inhibits)
   PMID 25225202
   Because AT1R seems to be essential for Ang-II–mediated ACE2 internalization, we also tested whether ACE2 and AT1R physically interact. Coimmunoprecipitation experiments confirmed this dimerization in control conditions (Figure 5B, second lane). However, Ang-II treatment decreased this interaction in a time-dependent manner [...]. PMID:25225202
- ACE2-Spike complex_complex: level 1 if sa30 = 1 or sa40 = 1; otherwise 0
   inputs: ACE2_cytoplasm (sa30) (activates), TMPRSS2 (activates)
   PMID 32275855, PMID 32142651
   Recently, ACE2 was reported as an entry receptor for SARS-CoV-2. In this study, we present the crystal structure of the C-terminal domain of SARS-CoV-2 (SARS-CoV-2-CTD) spike (S) protein in complex with human ACE2 (hACE2), which reveals a hACE2-binding mode similar overall to that observed for SARS-CoV. PMID:32275855 SARS-CoV-2 can use TMPRSS2 for S protein priming and camostat mesylate, an inhibitor of TMPRSS2, blocks SARS-CoV-2 infection of lung cells. PMID:32142651
- MAS1:AGTR1_complex: level 1 if sa140 = 1; otherwise 0
   inputs: AGTR1_cytoplasm (sa140) (activates)
   PMID 15809376
   The G-protein-coupled receptor Mas, encoded by the Mas proto-oncogene, has been identified as an endogenous receptor for the heptapeptide angiotensin-(1-7); however, the receptor is also suggested to be involved in actions of angiotensin II. The study tested whether this could be mediated indirectly through an interaction with the angiotensin II type 1 receptor, AT1. In transfected mammalian cells, Mas was not activated by angiotensin II; however, AT1 receptor-mediated, angiotensin II-induced production of inositol phosphates and mobilization of intracellular Ca2+ was diminished by 50% after c
- angiotensin I_simple_molecule: level 1 if sa121 = 1 and sa29 = 1 or sa136 = 1 or sa137 = 1; otherwise 0
   inputs: angiotensin 1-12_simple_molecule (activates), ACE_cytoplasm (sa29) (activates), CTSD (activates), CTSG (activates)
   PMID 10585461, PMID 22490446, PMID 6172448
   Role_of_spike_ACE2_interaction_in_pulmonary_blood_pressure_regulation_v3.xml) Renin provides only one known function, to cleave the 10-amino acid precursor peptide angiotensin I (Ang-I),1 from the N terminus of mature angiotensinogen (AGT). PMID:10585461 The study characterized Ang-(1-12) metabolism in the serum and kidney of the mRen2.Lewis rat, a model of high circulating renin and ACE expression. Ang-(1-12) processing to serum did not reveal the participation of renin; however, serum ACE readily converted Ang-(1-12) to Ang I with subsequent metabolism to Ang II. Ang I and Ang II forming act
- angiotensin 1-9_simple_molecule: level 1 if sa21 = 1 and sa30 = 1; otherwise 0
   inputs: angiotensin I_simple_molecule (activates), ACE2_cytoplasm (sa30) (activates)
   PMID 10969042
   Recombinant ACE2 hydrolyzes the carboxy terminal leucine from angiotensin I to generate angiotensin 1-9, which is converted to smaller angiotensin peptides by ACE in vitro and by cardiomyocytes in culture. PMID:10969042
- angiotensin II_simple_molecule: level 1 if sa21 = 1 and sa29 = 1 or sa121 = 1 and sa122 = 1 or sa21 = 1 and sa122 = 1 or sa21 = 1 and sa144 = 1; otherwise 0
   inputs: angiotensin I_simple_molecule (activates), ACE_cytoplasm (sa29) (activates), angiotensin 1-12_simple_molecule (activates), CMA1 (activates), KLK1 (activates)
   PMID 10969042, PMID 16007097, PMID 22180785, PMID 2266130, PMID 6555043
   ACE2 and ACE catalytic activity has been analyzed in CHO cells expressing human ACE2. ACE converted the decapeptide Ang I to Ang II. ACE2, in contrast, converted Ang I to the nonapeptide Ang1-9. PMID:10969042 ACE2 functions as a carboxypeptidase, cleaving a single residue from angiotensin I (AngI), generating Ang1-9, and a single residue from angiotensin II (AngII) to generate Ang1-7. The ACE2 homologue ACE, by contrast, cleaves the decapeptide AngI into the octapeptide AngII. Thus, ACE2 counterbalances the function of ACE and negatively regulates AngII production. To test whether Spike-Fc inj
- angiotensin 1-7_simple_molecule: level 1 if (sa100 = 1 or sa39 = 1) and sa22 = 1 or (sa30 = 1 or sa47 = 1) and sa23 = 1 or sa21 = 1 and sa39 = 1 or sa121 = 1 and sa39 = 1 or sa21 = 1 and sa48 = 1 or sa21 = 1 and sa120 = 1; otherwise 0
   inputs: angiotensin 1-9_simple_molecule (activates), ACE_cytoplasm (sa100) (activates), MME (activates), angiotensin II_simple_molecule (activates), ACE2_cytoplasm (sa30) (activates), PRCP (activates), angiotensin I_simple_molecule (activates), angiotensin 1-12_simple_molecule (activates), THOP1 (activates), PREP (activates)
   PMID 15283675, PMID 23392115, PMID 15283675, PMID 22490446, PMID 24041943, PMID 1310484
   Ang (1–7) can be generated by the action of ACE2 on Ang II or by the metabolism of Ang (1–9) by ACE and NEP (MME) in CHO cells transfected with human ACE and MME. Ang (1–9) was a better substrate for NEP than ACE. PMID:15283675 The main role of ACE2 is the degradation of Ang II resulting in the formation of angiotensin 1-7 (Ang 1-7) which opposes the actions of Ang II. PMID:22536270 ACE2 metabolizes ANG II to Ang 1-7 in the kidney at neutral and basic pH, while prolylcarboxypeptidase catalyzes the same reaction at acidic pH. PMID:23392115 Ang I can be cleaved by NEP (MME) to Ang (1–7) in CHO c
- AGTR2_cytoplasm (sa25): level 1 if sa79 = 1 or (sa23 = 1 or sa51 = 1) and sa79 = 1 or sa79 = 1 and sa24 = 1 or sa79 = 1 and sa22 = 1; otherwise 0
   inputs: AGTR2_cytoplasm (sa79) (activates), angiotensin II_simple_molecule (activates), angiotensin A_simple_molecule (activates), angiotensin 1-7_simple_molecule (activates), angiotensin 1-9_simple_molecule (activates)
   PMID 25014541, PMID 17630322, PMID 17138938, PMID 15767466, PMID 30048754
   Although treatment with AGTR1 antagonist (losartan) or AGTR2 agonist (CGP42112A) inhibits tumor progression in several cancer cells, their combined treatment has not been reported. PMID:25014541 Angiotensin II (ANGII) signaling, mediated via angiotensin II receptor type 1 (AGTR1) or type 2 (AGTR2), controls tissue remodeling in fibrosis, but the relevance of AGTR2 remains elusive. PMID:17630322 Chronic activation of the myocardial renin angiotensin system (RAS) elevates the local level of angiotensin II (Ang II) thereby inducing pathological cardiac hypertrophy, which contributes to heart fail
- MAS1_cytoplasm (sa27): level 1 if sa77 = 1 and sa32 = 1 or sa77 = 1 or sa77 = 1 and sa24 = 1; otherwise 0
   inputs: MAS1_cytoplasm (sa77) (activates), angiotensin 1-5_simple_molecule (activates), angiotensin 1-7_simple_molecule (activates)
   PMID 27660028, PMID 29287092, PMID 27217404
   Angiotensin-(1-5) [Ang-(1-5)], which is a metabolite of Angiotensin-(1-7) [Ang-(1-7)] catalyzed by angiotensin-converting enzyme (ACE), is a pentapeptide of the renin-angiotensin system (RAS). It has been reported that Ang-(1-7) and Ang-(1-9) stimulate the secretion of atrial natriuretic peptide (ANP) via Mas receptor (Mas R) and Ang II type 2 receptor (AT2R), respectively. The effect of Ang-(1-5) on ANP secretion was investigated using isolated perfused beating rat atria. Ang-(1-5) stimulated high pacing frequency-induced ANP secretion in a dose-dependent manner. Ang-(1-5)-induced ANP secreti
- ACE2_cytoplasm (sa30): level 1 if sa169 = 0; otherwise 0
   inputs: estradiol_simple_molecule (inhibits)
   PMID 20689271, PMID 32432918, PMID 19864379, PMID 32408336
   In Renal cortex, protein expression of ACE was increased in old SD rats vs. young. ACE-2 protein expression was decreased in old rats vs. young. PMID:20689271 Human bronchial epithelial cells treated with 17-beta-estradiol (E2), expressed lower levels of ACE2 mRNA compared with the vehicle-treated controls. The levels of TMPRSS2 mRNA were not affected by E2 treatment. PMID:32432918 Recombinant SARS-CoV spike protein downregulates ACE2 expression and thereby promotes lung injury. PMID:19864379 By using quantitative translatome and proteome proteomics the authors found that the protein level of
- angiotensin 1-5_simple_molecule: level 1 if sa24 = 1 and sa100 = 1; otherwise 0
   inputs: angiotensin 1-7_simple_molecule (activates), ACE_cytoplasm (sa100) (activates)
   PMID 10969042
   Incubation of Ang1-9 with ACE in vitro generated Ang1-7 and Ang1-5, apparently by sequential cleavage of C-terminal dipeptides. PMID:10969042
- REN: level 1 if sa37 = 0; otherwise 0
   inputs: Calcitriol_simple_molecule (inhibits)
   PMID 12122115
   In wild-type mice, inhibition of 1,25-dihydroxyvitamin D(3) [1,25(OH)(2)D(3)] synthesis also led to an increase in renin expression, whereas 1,25(OH)(2)D(3) injection led to renin suppression. PMID:12122115
- TMPRSS2: level 1 if sa132 = 1; otherwise 0
   inputs: androgen_simple_molecule (activates)
   PMID 10485450
   The expression level of TMPRSS2 increased 6-fold in androgen stimulated LNCaP cells. PMID:10485450
- alamandine_simple_molecule: level 1 if sa24 = 1 or sa51 = 1 and sa30 = 1; otherwise 0
   inputs: angiotensin 1-7_simple_molecule (activates), angiotensin A_simple_molecule (activates), ACE2_cytoplasm (sa30) (activates)
   PMID 23446738, PMID 23446738
   Ang-(1–7) can be processed to alamandine in the isolated rat heart. PMID:23446738 Using mass spectrometry the authors identified alamandine as a product of the catalytic hydrolysis of the octapeptide Ala1-AngII (angiotensin A) by human ACE2. They demonstrate that alamandine can be formed in the rat heart after Ang-(1–7) perfusion with the use of selected reaction monitoring-mass spectrometry. This indicates that the cardiac tissue contains all necessary components to promote the decarboxylation of the Ang-(1–7) N-terminal aspartate amino acid residue. The sequence of alamandine is very similar
- MRGPRD_cytoplasm (sa50): level 1 if sa94 = 1 and sa49 = 1 or sa94 = 1 and sa24 = 1; otherwise 0
   inputs: MRGPRD_cytoplasm (sa94) (activates), alamandine_simple_molecule (activates), angiotensin 1-7_simple_molecule (activates)
   PMID 23446738, PMID 27217404
   To further address the role of MrgD in the alamandine effects, binding and functional studies in human MrgD-transfected cells were performed. Fluorescent-labeled alamandine specifically binds to MrgD-stably CHO cells transfected with human proteins. PMID:23446738 Angiotensin (Ang)-(1-7) has cardiovascular protective effects and is the opponent of the often detrimental Ang II within the renin-angiotensin system. The study aimed to identify a second messenger stimulated by Ang-(1-7) allowing confirmation as well as discovery of the heptapeptide's receptors. Ang-(1-7) elevates cAMP concentration
- angiotensin A_simple_molecule: level 1 if sa23 = 1; otherwise 0
   inputs: angiotensin II_simple_molecule (activates)
   PMID 17138938
   Chromatographic purification and structural analysis by matrix-assisted laser desorption/ionisation time-of-flight/time-of-flight (MALDI-TOF/TOF) revealed an angiotensin octapeptide with the sequence Ala-Arg-Val-Tyr-Ile-His-Pro-Phe, which differs from Ang II in Ala1 instead of Asp1. Des[Asp1]-[Ala1]-Ang II, in the following named Angiotensin A (Ang A), is most likely generated enzymatically. In the presence of mononuclear leukocytes, Ang II is converted to Ang A by decarboxylation of Asp1. PMID:17138938
- angiotensin III_simple_molecule: level 1 if sa23 = 1 and sa64 = 1; otherwise 0
   inputs: angiotensin II_simple_molecule (activates), ENPEP (activates)
   PMID 8876246
   Mice received Ang II intracerebroventricularly in the presence or absence of the aminopeptidase A (APA) inhibitor, EC33 (3-amino-4-thio-butyl sulfonate) or of the aminopeptidase N (APN) inhibitor, EC27 (2-amino-pentan-1,5-dithiol). Ang II and Ang III levels were evaluated from hypothalamus homogenates by HPLC. EC33 increased the half-life of Ang II 2.6-fold and completely blocked the formation of Ang III, whereas EC27 increased the half-life of Ang III 2.3-fold. These results demonstrate that APA and APN are involved in vivo in the metabolism of brain Ang II and Ang III, respectively. PMID:887
- angiotensin IV_simple_molecule: level 1 if sa62 = 1 and sa65 = 1; otherwise 0
   inputs: angiotensin III_simple_molecule (activates), ANPEP  (activates)
   PMID 8876246
   Mice received Ang II intracerebroventricularly in the presence or absence of the aminopeptidase A (APA) inhibitor, EC33 (3-amino-4-thio-butyl sulfonate) or of the aminopeptidase N (APN) inhibitor, EC27 (2-amino-pentan-1,5-dithiol). Ang II and Ang III levels were evaluated from hypothalamus homogenates by HPLC. EC33 increased the half-life of Ang II 2.6-fold and completely blocked the formation of Ang III, whereas EC27 increased the half-life of Ang III 2.3-fold. These results demonstrate that APA and APN are involved in vivo in the metabolism of brain Ang II and Ang III, respectively. PMID:887
- ACE2_cytoplasm (sa98): level 1 if sa30 = 1; otherwise 0
   inputs: ACE2_cytoplasm (sa30) (activates)
   PMID 26171856
   Male rats showed higher cardiac ACE and ACE2 activity as well as hypertrophy compared to female rats. PMID:26171856
- ACE_cytoplasm (sa100): level 1 if sa28 = 1; otherwise 0
   inputs: ACE_cytoplasm (sa28) (activates)
   PMID 26171856
   Male rats showed higher cardiac ACE and ACE2 activity as well as hypertrophy compared to female rats. PMID:26171856
- AGTR1_cytoplasm (sa102): level 1 if (sa23 = 1 or sa63 = 1 or sa51 = 1) and sa26 = 1 or sa26 = 1 or sa26 = 1 and sa24 = 0; otherwise 0
   inputs: AGTR1_cytoplasm (sa26) (activates), angiotensin II_simple_molecule (activates), angiotensin IV_simple_molecule (activates), angiotensin A_simple_molecule (activates), angiotensin 1-7_simple_molecule (inhibits)
   PMID 26497614, PMID 17630322, PMID 32333398, PMID 17138938, PMID 24530803, PMID 29928987
   Angiotensin II (ANGII) signaling, mediated via angiotensin II receptor type 1 (AGTR1) or type 2 (AGTR2), controls tissue remodeling in fibrosis, but the relevance of AGTR2 remains elusive. PMID:17630322 Chronic activation of the myocardial renin angiotensin system (RAS) elevates the local level of angiotensin II (Ang II) thereby inducing pathological cardiac hypertrophy, which contributes to heart failure. The authors report a novel paracrine mechanism between cardiac fibroblasts (CF)s and cardiomyocytes whereby Ang II induces pathological cardiac hypertrophy in rats. In cultured CFs, Ang II t
- angiotensin 1-4_simple_molecule: level 1 if sa121 = 1 and sa39 = 1; otherwise 0
   inputs: angiotensin 1-12_simple_molecule (activates), MME (activates)
   PMID 22490446
   The metabolism of Ang-(1-12) in renal cortical membranes also revealed the formation of Ang I; however, the main products were Ang-(1-7) and Ang-(1-4) at 129 and 310 fmol/mg/min protein (n=4), respectively. Neprilysin inhibition abolished these products and substantially reduced the overall metabolism of Ang-(1-12). Incubation of Ang-(1-12) with either human or mouse neprilysin revealed identical products. PMID:22490446
- AGTR1_cytoplasm (sa140): level 1 if sa23 = 1 and csa9 = 0; otherwise 0
   inputs: MAS1:AGTR1_complex (inhibits), angiotensin II_simple_molecule (activates)
   PMID 15809376
   The G-protein-coupled receptor Mas, encoded by the Mas proto-oncogene, has been identified as an endogenous receptor for the heptapeptide angiotensin-(1-7); however, the receptor is also suggested to be involved in actions of angiotensin II. The study tested whether this could be mediated indirectly through an interaction with the angiotensin II type 1 receptor, AT1. In transfected mammalian cells, Mas was not activated by angiotensin II; however, AT1 receptor-mediated, angiotensin II-induced production of inositol phosphates and mobilization of intracellular Ca2+ was diminished by 50% after c
- ACE_cytoplasm (sa146): level 1 if sa29 = 1; otherwise 0
   inputs: ACE_cytoplasm (sa29) (activates)
   PMID 2550696
   We studied the efficacy of the ACE inhibitor lisinopril in treating overt proteinuria in comparison with the NSAID indomethacin, and evaluated some of the conditions that could influence this antiproteinuric effect. PMID:2550696
- LNPEP_cytoplasm (sa156): level 1 if sa152 = 1 and sa63 = 1 or sa152 = 1 and sa160 = 1; otherwise 0
   inputs: LNPEP_cytoplasm (sa152) (activates), angiotensin IV_simple_molecule (activates), angiotensin 3-7_simple_molecule (activates)
   PMID 11707427, PMID 30934934
   The authors identify the AT4 receptor, by protein purification and peptide sequencing, to be insulin-regulated aminopeptidase (IRAP). HEK 293T cells transfected with IRAP exhibit typical AT4 receptor binding characteristics. PMID:11707427 Ang-(3–7) is an angiotensin peptide that was shown to bind to AT4R, with lower affinity compared to Ang-IV, leading to important effects in the brain and kidney. PMID:30934934
- angiotensin 3-7_simple_molecule: level 1 if sa24 = 1 or sa23 = 1 or sa63 = 1; otherwise 0
   inputs: angiotensin 1-7_simple_molecule (activates), angiotensin II_simple_molecule (activates), angiotensin IV_simple_molecule (activates)
   PMID 30934934, PMID 30934934, PMID 30934934
   Ang-(3–7) is an angiotensin peptide that was shown to bind to AT4R, with lower affinity compared to Ang-IV, leading to important effects in the brain and kidney. Ang-(3–7) can be produced by cleavage of Ang-(1–7), Ang-II, or Ang-IV by aminopeptidases or carboxypeptidases. Administration of Ang (3–7) intracerebroventricularly (i. c. v.) significantly enhanced learning and behavioral activity in rats. Co-treatment withthe ARB, losartan, only affected learning ability, without altering the behavioral activity. This suggests that Ang (3–7) is an active peptide that exerts its effects through diffe
- viral replication cycle_phenotype: level 1 if csa5 = 1; otherwise 0
   inputs: ACE2-Spike complex_complex (activates)
   PMID 32275855
   Recently, ACE2 was reported as an entry receptor for SARS-CoV-2. In this study, we present the crystal structure of the C-terminal domain of SARS-CoV-2 (SARS-CoV-2-CTD) spike (S) protein in complex with human ACE2 (hACE2), which reveals a hACE2-binding mode similar overall to that observed for SARS-CoV. PMID:32275855